tfa (ZFIN:ZDB-GENE-980526-35)
GO-CAM causal activity model. Organism: Danio rerio.

Annotated activities:
- tfa acts causally upstream of or within response to bacterium [PMID 17804254]
- tfa acts causally upstream of or within iron ion transport [PMID 19047682]
- tfa acts causally upstream of or within hemoglobin biosynthetic process [PMID 19047682]